MNXR177264: RXN-8610.c

Reaction: diphosphate + gamma-calacorene = (2E,6E)-farnesyl diphosphate
Not balanced or not checked.
Compounds:
- diphosphate (MNXM11; chebi:33019), HO7P2, charge -3, SMILES [H]OP(=O)([O-])OP(=O)([O-])[O-]
- gamma-calacorene (MNXM156254; metacycM:CPD-8807), C15H20, charge 0, SMILES CC1=CC=C2C(=C1)C(C(C)C)=CC[C@@H]2C
- (2E,6E)-farnesyl diphosphate (MNXM1363833; chebi:175763), C15H25O7P2, charge -3, SMILES CC(C)=CCC/C(C)=C/CC/C(C)=C/COP(=O)([O-])OP(=O)([O-])[O-]
EC numbers: 4.2.3.-

The same reaction in each source database:
- ModelSEED rxn25035 (RXN-8610.c): Farnesyldiphosphate = PPi + 5 H+ + gamma-calacorene
